Mechanism of action of MSU and PMA to stimulate neutrophils to form NETs
Neutrophil Extracellular Trap Formation Model Induced by Monosodium Urate and Phorbol Myristate Acetate: Involvement in MAPK Signaling Pathways. Chenxi Wu, et al. Int J Mol Sci. 2025 Jan;26(1). PMC11719704, F6

Schematic diagram of the mechanism of action of MSU and PMA to stimulate neutrophils to form NETs. Stimulation of neutrophils with MSU and PMA resulted in the activation of the Ras-Raf-ERK signaling pathway and generated ROS. MPO and NE released from cytoplasmic granules are transported into the nucleus, contributing to the unfolding of chromatin and citrullination of histones. Subsequently, the nuclear envelope ruptures, releasing chromatin and forming DNA-backbone networks (called NETs) outside the cell. After the use of pathway inhibitors, NET formation could be inhibited to a certain extent

Automatic matches of the figure's words to Homo sapiens gene names (unchecked): DECR1, BCKDHA, KRAS, HRAS, NRAS, ZHX2, ARAF, BRAF, RAF1, CRK, MAPK14, MAPK1, AIMP2, GRAP2, AHSA1, POLDIP2, MAPK11, MAPK12, MAPK13, MAPK3, MAPK8, MAPK9, MAPK10, EPHB2, MPO, H1-0, H1-1, H1-2, H1-3, H1-4, H1-5, H1-6, H1-7, H1-8, H1-10, H2AB1, H2AJ, H2AZ2, H2AX, MACROH2A1, MACROH2A2, H2AZ1, H2AC1, H2AC6, H2AC7, H2AC12, H2AC14, H2AC21, H2AC20, H2AC25, H2BC1, H2BC3, H2BC5, H2BC9, H2BC11, H2BC12, H2BC13, H2BC14, H2BC15, H2BC17, H2BC18, H2BC19P, H2BC20P, H2BC21, H2BC26, H2BC12L, H2BW2, H2BW1, H3-4, H3-5, H4C7, SPINK5, ELK3, EPHB1, SLC6A2
